MIR759 (Homo sapiens): relations recorded in Comparative Toxicogenomics Database

MIR759 is affected by benzo[a]pyrene [PMID 27901495]; sodium arsenite [PMID 28972549].